Organism: Rattus norvegicus
Source: CORUM
Purification: coimmunoprecipitation
Reference: PMID 11384984

Subunits (5):
- Eloc (elongin C): Transcription elongation factor B polypeptide 1
- Cul2 (cullin 2): Cullin 2
- Vhl (von Hippel-Lindau tumor suppressor): Von Hippel-Lindau disease tumor suppressor
- Rbx1 (ring-box 1): Protein Rbx1
- Elob (elongin B): Transcription elongation factor B polypeptide 2

Complex: Ubiquitin E3 ligase (Vhl, Tceb1, Tceb2, Cul2, Rbx1)
Ubiquitin E3 ligases covalently attach ubiquitin to a lysine residue on target proteins. The ubiquitin ligase is referred to as an E3 and operates in conjunction with an E1 ubiquitin-activating enzyme and an E2 ubiquitin-conjugating enzyme. Polyubiquitination marks proteins for degradation by the proteasome.
Synonyms: VHL-Elongin BC-Cul2-Rbx1 complex
Functions: protein ubiquitination; ubiquitin-dependent protein catabolic process
